The Major Facilitator Superfamily (MFS) (TC 2.A.1) (part 12 of 15)

Transporter Classification Database family. Class 2: Electrochemical Potential-driven Transporters; subclass 2.A: Porters (uniporters, symporters, antiporters). Superfamily: Major Facilitator (MFS) Superfamily. 1028 transport systems.

2.A.1.28.2  The MFS-Domain7 protein of 516 aas and 12 TMSs. The MFS-D7 mRNA is expressed in many human tissues, especially in lungs and testis, but its transport substrate is not known (Khan and Quigley 2018).
Example: MFSD7 of Mus musculus [Animals]
Protein: Slc49a3 (Q8CE47) - Solute carrier family 49 member A3 - Mus musculus (Mouse) - 12 TMS - Membrane / Multi-pass membrane protein
PMIDs: 16141072, 15489334
Pfam: PF07690

2.A.1.28.3  Unknown major facilitator of 407 aas and 12 TMSs.
Example: UMF of Coriobacterium glomerans (F2NBU7) [Bacteria]
Protein: F2NBU7 - Major facilitator superfamily MFS_1 - Coriobacterium glomerans (strain ATCC 49209 / DSM 20642 / JCM 10262 / PW2) - 12 TMS
Pfam: PF07690

2.A.1.28.4  The Fowler syndrome-associated protein, feline leukemia virus subgroup C receptor-related protein 2, FLVCR2, or SLC49A2, is probably a heme importer (Duffy et al., 2010). Mutations of SLC49A2 are observed in Fowler syndrome, a rare proliferative vascular disorder of the brain (Khan and Quigley 2018).
Example: FLVCR2 of Homo sapiens (Q9UPI3) [Animals]
Substrates: ferroheme b
Protein: FLVCR2 (Q9UPI3) - Choline/ethanolamine transporter FLVCR2 - Homo sapiens (Human) - 12 TMS - Cell membrane / Multi-pass membrane protein
PMIDs: 14729055, 14702039, 12508121, 15489334, 20823265, 20206334, 20518025, 20690116
Pfam: PF07690

2.A.1.28.5  MFS porter of 401 aas and 12 TMSs.
Example: MFS porter of Leptospira biflexa (B0SL69) [Bacteria]
Protein: B0SL69 - Putative uncharacterized protein - Leptospira biflexa serovar Patoc (strain Patoc 1 / ATCC 23582 / Paris) - 12 TMS
PMIDs: 18270594
Pfam: PF07690

2.A.1.28.6  Electrogenic DIRC2 (Disrupted in renal carcinoma 2) or SLC49A4. It is glycosylated and proteolytically processed (Savalas et al., 2011)) and is targeted to lysosomes via an N-terminal dileueine motif. It is implicated in hereditary renal carcinomas (Khan and Quigley 2018). DIRC2 is an electrogenic lysosomal metabolite transporter which is subjected to and presumably modulated by limited proteolytic processing (Savalas et al. 2011).
Example: DIRC2 of Homo sapiens (Q96SL1) [Animals]
Protein: SLC49A4 (Q96SL1) - Solute carrier family 49 member 4 - Homo sapiens (Human) - 12 TMS - Membrane / Multi-pass membrane protein
PMIDs: 14702039, 15489334, 11912179

2.A.1.28.7  Feline leukemia virus subgroup C receptor-related protein 1, FLVCR1, of 560 aas and 12 TMSs. Biallelic variation in the choline and ethanolamine transporter FLVCR1 underlies a severe developmental disorder spectrum (Calame et al. 2025). Foveal hypoplasia, optic nerve decussation, and anterior segment dysgenesis (FHONDA) is a rare recessively inherited syndrome first described in 2013. FHONDA is associated with biallelic disease-causing variants in the SLC38A8 gene, which has a strong expression in the photoreceptor layer. To date, 60 different disease-causing variants in the SLC38A8 gene have been described (Teixeira et al. 2025).
Example: FLVCR1 of Felis catus [Animals]
Protein: FLVCR1 (Q9N1F2) - Choline/ethanolamine transporter FLVCR1 - Felis catus (Cat) (Felis silvestris catus) - 12 TMS - Cell membrane / Multi-pass membrane protein
PMIDs: 10648427
Pfam: PF07690

2.A.1.28.8  MFSD7, FLVCR2 or SLC49A3 of 560 aas and 12 TMSs. It is the feline leukemia virus subgroup C receptor-2 (FLVCR2), a member of the SLC49 family of four paralogous genes in humans (Khan and Quigley 2018). It is a cell surface heme transporter, essential for erythropoiesis and systemic iron homeostasis. Mutations of SLC49A2, encoding FLVCR1, are noted in patients with Fowler syndrome (Khan and Quigley 2018). FLVCR2 is 30% identical to FLVCR1 (TC# 2.A.1.28.1).
Example: FLCR2 of Homo sapiens
Substrates: ferroheme b
Protein: SLC49A3 (Q6UXD7) - Solute carrier family 49 member A3 - Homo sapiens (Human) - 12 TMS - Membrane / Multi-pass membrane protein

Subfamily 2.A.1.29: The Potential Heme Import (HemeI) Family

2.A.1.29.1  Archaeal open reading frame
Example: Orf of Archaeoglobus fulgidus [Archaea]
Protein: O27990 - Orf aka AF2294 - Archaeoglobus fulgidus - 12 TMS - Cell membrane / Multi-pass membrane protein
PMIDs: 9389475
Pfam: PF07690

2.A.1.29.2  Archaeal open reading frame
Example: Orf of Aeropyrum pernix [Archaea]
Protein: Q9Y9L9 - Orf aka APE2269 - Aeropyrum pernix - 12 TMS - Cell membrane / Multi-pass membrane protein
PMIDs: 10382966
Pfam: PF07690

2.A.1.29.3  Bacterial unknown major facilitator
Example: UMF3 member of Frankia sp. Eul1c (E3J3E7) [Bacteria]
Protein: E3J3E7 - Major facilitator superfamily MFS_1 - Frankia sp. (strain EuI1c) - 12 TMS
Pfam: PF07690

Subfamily 2.A.1.30: The Putative Abietane Diterpenoid Transporter (ADT) Family

2.A.1.30.1  Putative abietane uptake permease (in a gene cluster for degradation of abietane diterpenoids), DitE, of 547 aas and 12 TMSs (Martin and Mohn 2000). Abietane diterpenoids are defense compounds synthesized by trees that are abundant in natural environments and occur as significant pollutants from pulp and paper production (Smith et al. 2007).
Example: DitE of Pseudomonas abietaniphila BKME-9 [Bacteria]
Substrates: abietane
Protein: Q9X4X4 - DitE - Pseudomonas abietaniphila - 12 TMS - Cell membrane / Multi-pass membrane protein
PMIDs: 10188280, 10217753, 10850995, 15150251
Pfam: PF05977

2.A.1.30.2  Uncharacterized MFS transporter of 410 aas and 12 TMSs.
Example: MFS porter of Actinomadura macra
Protein: WP_067456760.1 - MFS transporter - Actinomadura macra - 11 TMS

2.A.1.30.3  Enterobactin exporter, EntS (gene, tetv1) of 549 aas and 12 TMSs.
Example: EntS of Stenotrophomonas maltophilia
Substrates: enterobactin
Protein: M5D0N4 - Enterobactin exporter entS - Stenotrophomonas maltophilia SKK35 - 12 TMS - Membrane / Multi-pass membrane protein

Subfamily 2.A.1.31: The Nickel Resistance (Nre) Family

2.A.1.31.1  The Ni2+ efflux pump, NreB (Ni2+ inductible)
Example: NreB of Achromobacter xylosoxidans plasmid pTOM [Bacteria]
Substrates: nickel(2+)
Protein: Q44591 - NreB - Alcaligenes xylosoxydans xylosoxydans (Achromobacter xylosoxidans) - 12 TMS - Cell membrane / Multi-pass membrane protein
Pfam: PF07690

2.A.1.31.2  The Ni2+ resistance protein, NrsD
Example: NrsD of Synechocystis PCC6803 [Bacteria]
Substrates: nickel(2+)
Protein: Q55937 - NrsD aka NREB aka SLR0796 - Synechocystis sp - 11 TMS - Cell membrane / Multi-pass membrane protein
PMIDs: 8905231
Pfam: PF07690

2.A.1.31.3  The unknown porter, YfiS
Example: YfiS of Bacillus subtilis (O31561) [Bacteria]
Protein: yfiS (O31561) - Uncharacterized MFS-type transporter YfiS - Bacillus subtilis (strain 168) - 12 TMS - Cell membrane / Multi-pass membrane protein
PMIDs: 8946165, 9384377
Pfam: PF07690

2.A.1.31.4  Kurstakin/surfactin exporter of 417 aas (in B. subtilis) (Li et al. 2015). This protein is an orthologue of the B. subtilis protein (Li et al. 2015).
Example: KrsE of Bacillus cereus [Firmicutes]
Substrates: surfactin
Protein: J8GQQ7 - Uncharacterized protein - Bacillus cereus VD014 - 12 TMS

2.A.1.31.5  Uncharacterized MFS porter of 455 aas
Example: UP of Chlamydomonas reinhardtii (Chlamydomonas smithii) [Green Algae]
Protein: A8INK8 - Predicted protein - Chlamydomonas reinhardtii - 11 TMS

2.A.1.31.6  Uncharacterized MFS porter (residiues 1 - 450) with hydrophilic C-terminal protein kinase domain. The protein is of 858 aas.
Example: UP of Chlamydomonas reinhardtii (Chlamydomonas smithii) [Green algae]
Protein: A8INL7 - Putative uncharacterized protein - Chlamydomonas reinhardtii - 9 TMS

2.A.1.31.7  Putative bacilysin exporter, BacE, of 484 aas and10 - 11 TM
Example: BacE of Candidatus Heimdallarchaeota archaeon AB_125
Protein: OLS32076 - OLS32076.1 putative bacilysin exporter BacE - Candidatus Heimdallarchaeota archaeon AB_125 - 10 TMS

2.A.1.31.8  Nickel resistance membrane nickel efflux protein NirA of 432 aas and 12 TMSs. This protein is 99.7% identical to a trunkated homolog from Klebsiella oxytoca (Park et al. 2008).
Example: NirA of Enterobacter cloacae
Substrates: nickel(2+)
Protein: WP_063162358.1 - MFS transporter - Enterobacter cloacae - 12 TMS

Subfamily 2.A.1.32: The Putative Aromatic Compound/Drug Exporter (ACDE) Family

2.A.1.32.1  Putative aromatic compound/drug exporter. Enhances expression of the sigma X gene that functions to modify the cell envelope (Turner and Helmann, 2000). yitG is reported to be a mutator gene that inhibits transition base substitutions (Sasaki and Kurusu, 2004).
Example: YitG of Bacillus subtilis [Bacilli]
Protein: O06742 - YitG - Bacillus subtilis - 12 TMS - Cell membrane / Multi-pass membrane protein
PMIDs: 9353932
Pfam: PF07690

2.A.1.32.2  Bacillibactin exporter, YmfE (199aas; 6TMSs) (Miethke et al., 2008) (resembles the 2nd half of YitG of B. subtilis (2.A.1.32.1). The sequence provided under acc# O31763 is only a fragment of the full length gene.
Example: YmfE of Bacillus subtilis (O31763) [Bacteria]
Substrates: corynebactin
Protein: ymfD (O31762) - Bacillibactin exporter - Bacillus subtilis (strain 168) - 11 TMS - Cell membrane / Multi-pass membrane protein
PMIDs: 9384377, 19383706, 18502870
Pfam: PF07690

2.A.1.32.3  Putative copper/multidrug efflux protein, YfmO. The yfmPO operon is autoregulated by the MerR homologue, YfmP (a repressor). The copZA operon encodes CopA, a copper ATPase (TC# 3.A.3.5.18) which is induced by a copper dependent mechanism. Since a yfmP null mutant had poor copZA induction but elevated levels of the YfmO efflux pump, YfmO could catalyze copper efflux and be responsible for reduced copZA induction. Consistent with this model, a yfmP yfmO double mutant showed normal induction by copper (Gaballa et al. 2003).
Example: YfmO of Bacillus subtilis [Bacilli]
Substrates: copper(2+), drug
Protein: yfmO (O06473) - Multidrug efflux protein YfmO - Bacillus subtilis (strain 168) - 12 TMS - Cell membrane / Multi-pass membrane protein
PMIDs: 9141694, 9384377, 14663075
Pfam: PF07690

2.A.1.32.4  
Protein: WP_076610411.1

Subfamily 2.A.1.33: The Putative YqgE Transporter (YqgE) Family

2.A.1.33.1  MFS homologue, YqgE. It is cotranscribed with ftsI, encoding the peptidoglycan transpeptidase that crosslinks peptidoglycan strands, releasing free D-alanine. Possibly YqgE is a D-alanine uptake porter. Its expression causes a decrease in the amount of sigma W synthesis, the sigma factor for genes involved in detoxification and antimicrobial synthesis (Turner and Helmann 2000).
Example: YqgE of Bacillus subtilis (P54487) [Bacteria; Archaea]
Substrates: D-alanine
Protein: yqgE (P54487) - Uncharacterized protein YqgE - Bacillus subtilis (strain 168) - 12 TMS - Cell membrane / Multi-pass membrane protein
PMIDs: 8969508, 9384377, 19383706
Pfam: PF07690

2.A.1.33.2  YqgE homologue
Example: YqgE homologue of Bacteroides ovatus (A7LYG9) [Bacteria]
Protein: A7LYG9 - Putative uncharacterized protein - Bacteroides ovatus ATCC 8483 - 12 TMS
Pfam: PF07690

2.A.1.33.3  YqgE homologue (encoded near an α-glucuronidase; GH31 family; divergently transcribed). Therefore could be an uptake system for glucouronides.
Example: YqgE homologue of Sulfolobus tokodaii (Q96XI6) [Archaea]
Protein: STK_RS13880 (Q96XI6) - Putative uncharacterized protein ST2528 - Sulfolobus tokodaii (strain DSM 16993 / JCM 10545 / NBRC 100140 / 7) - 12 TMS
PMIDs: 11572479

2.A.1.33.4  Uncharacterized protein of 385 aas and 12 TMSs.
Example: UP of Candidatus Beckwithbacteria bacterium
Protein: AKM79597 - AKM79597.1 protein of unknown function with transmembrane region - Candidatus Beckwithbacteria bacterium GW2011_GWC1_49_16 - 12 TMS

2.A.1.33.5  
Protein: WP_058937793.1

Subfamily 2.A.1.34: The Sensor Kinase-MFS Fusion (SK-MFS) Family

2.A.1.34.1  Sensor kinase (N-terminal 400 residues)/MFS fusion protein. The N-terminal domain resembles the sensor kinase of 414 aas of Anaeromyxobacter sp. KJ (ACG71775). The C-terminal MFS domain most resembles those of TC family 2.A.1.2 (DHA1).
Example: Fusion protein of Bordetella pertussis (Q7VWI9) [Bacteria]
Protein: Q7VWI9 - Putative inner membrane transport protein - Bordetella pertussis - 17 TMS
PMIDs: 12910271
Pfam: PF07690

2.A.1.34.2  MFS carrier with N-terminal hydrophilic domain with 3 putative TMSs of about 2880 aas. The protein is of 676 aas with 15 TMSs.
Example: MFS permease fusion protein of Fodinicurvata fenggangensis
Protein: WP_026986912.1 - MFS transporter - Fodinicurvata fenggangensis - 15 TMS

2.A.1.34.3  MFS carrier of 526 aas and an N-terminal hydrophilic domain with 1 TMS.
Example: MFS carrier fusion protein of Herbaspirillum huttiense
Protein: WP_039787850.1 - MFS transporter - Herbaspirillum huttiense - 13 TMS

Subfamily 2.A.1.35: The Fosmidomycin Resistance (Fsr) Family

2.A.1.35.1  The fosmidomycin resistance (Fsr) protein (confers fosmidomycin, trimethoprim and carbonylcyanide m-chlorophenylhydrazone (CCCP) resistance) (Fujisaki et al. 1996).
Example: Fsr of E. coli [Bacteria]
Substrates: fosmidomycin
Protein: fsr (P52067) - Fosmidomycin resistance protein - Escherichia coli (strain K12) - 12 TMS - Cell inner membrane / Multi-pass membrane protein
PMIDs: 8917080, 9278503, 16738553, 15919996
Pfam: PF07690

2.A.1.35.2  The cationic microbial peptide resistance (RosA) protein
Example: RosA of Yersinia enterocolitica [Bacteria]
Substrates: cationic peptidyl group
Protein: Q56877 - RosA - Yersinia enterocolitica - 12 TMS - Cell inner membrane / Multi-pass membrane protein
PMIDs: 9004408, 9004221, 10931306
Pfam: PF07690

2.A.1.35.3  MFS transporter of 388 aas and 12 TMSs
Example: MFS porter of Sulfobacillus acidophilus [Firmicutes]
Protein: F8IC89 - Major facilitator superfamily transporter - Sulfobacillus acidophilus (strain TPY) - 11 TMS

Subfamily 2.A.1.36: The Acriflavin-sensitivity (YnfM) Family

2.A.1.36.1  The acriflavin-sensitivity protein, YnfM (increases sensitivity to acriflavin specifically). Also exports arabinose but not xylose (Koita and Rao 2012).
Example: YnfM of E. coli [Bacteria]
Substrates: 3,6-diamino-10-methylacridinium chloride, arabinose
Protein: ynfM (P43531) - Inner membrane transport protein YnfM - Escherichia coli (strain K12) - 12 TMS - Cell inner membrane / Multi-pass membrane protein
PMIDs: 9097039, 9278503, 16738553, 15919996
Pfam: PF07690

2.A.1.36.2  Hypothetical MFS carrier of 411 aas and 12 TMSs.
Example: MFS carrier of Serratia proteamaculans (A8GHT9) [Bacteria]
Protein: A8GHT9 - Major facilitator superfamily MFS_1 - Serratia proteamaculans (strain 568) - 12 TMS
Pfam: PF07690

2.A.1.36.3  Putative uncharacterized transporter YgaY
Example: YgaY of Escherichia coli [Bacteria]
Protein: ygaY (P76628) - Putative uncharacterized transporter YgaY - Escherichia coli (strain K12) - 12 TMS - Cell inner membrane / Multi-pass membrane protein
PMIDs: 9278503, 16738553
Pfam: PF07690

2.A.1.36.4  MdrA. Putative MDR transporter that may export cationic and hydrophobic compounds, Sco4007. Regulated by a TetR-like repressor that binds drugs (Hayashi et al. 2013).
Example: MdrA (Sco4007) of Streptomyces coelicolor [Actinobacteria]
Substrates: drug
Protein: SCO4007 (Q9ADP8) - Probable transporter SCO4007 - Streptomyces coelicolor (strain ATCC BAA-471 / A3(2) / M145) - 12 TMS

2.A.1.36.5  MFS carrier of 389 aas
Example: MFS carrier of Rhizobium loti [Proteobacteria]
Protein: Q986N1 - Mll7282 protein - Rhizobium loti (strain MAFF303099) - 12 TMS

2.A.1.36.6  Succinate/dicarboxylate transporter, YnfM, of 416 aas and 12 TMSs. It exports succinate under both aerobic and anaerobic conditions (Fukui et al. 2019).
Example: YnfM of Corynebacterium glutamicum
Substrates: malate(2-), succinate(2-), fumarate(2-)
Protein: BAV24557.1 - hypothetical transport protein ynfM - Corynebacterium glutamicum - 12 TMS

2.A.1.36.7  
Substrates: copper atom
Protein: Q7CQJ8

Subfamily 2.A.1.37: The Uncharacterized Major Facilitator-4 (UMF4) Family

2.A.1.37.1  Unknown Major Facilitator-4 family member, UMF4A, of 396 aas and 12 TMSs.
Example: UMF4A of Brachyspira pilosicoli [Spirochaetes]
Protein: K0JN45 - Major facilitator superfamily MFS_1 - Brachyspira pilosicoli WesB - 12 TMS

2.A.1.37.2  UMF4 family member of 399 aas and 12 TMSs, UMF4B.
Example: UMF4B of Brachyspira murdochii [Spirochaetes]
Protein: D5U9F9 - Major facilitator superfamily MFS_1 - Brachyspira murdochii (strain ATCC 51284 / DSM 12563 / 56-150) - 12 TMS

2.A.1.37.3  UMF4C of 407 aas and 12 TMSs.
Example: UMF4C of Ferroplasma sp. [Euryarchaeota]
Protein: T0NEC2 - Uncharacterized protein - Ferroplasma sp. Type II - 12 TMS

2.A.1.37.4  UMF4D of 399 aas and 12 TMSs
Example: UMF4D of Sphaerochaeta pleomorpha [Spirochaetes]
Protein: G8QY15 - Arabinose efflux permease family protein - Sphaerochaeta pleomorpha (strain ATCC BAA-1885 / DSM 22778 / Grapes) - 12 TMS

2.A.1.37.5  UMF4E of 373 aas and 12 TMSs
Example: UMF4E of Caldisphaera lagunensis [Crenarchaeota]
Protein: L0A7Q7 - Arabinose efflux permease family protein - Caldisphaera lagunensis (strain DSM 15908 / JCM 11604 / IC-154) - 12 TMS

2.A.1.37.6  
Protein: WP_013776830.1

Subfamily 2.A.1.38: The Enterobactin (Siderophore) Exporter (EntS) Family

2.A.1.38.1  The enterobactin (siderophore) exporter, EntS or YbdA (Bleuel et al., 2005). May also export arabinose but not xylose (Koita and Rao 2012).
Example: EntS (YbdA) of E. coli [Bacteria]
Substrates: enterobactin, arabinose
Protein: entS (P24077) - Enterobactin exporter EntS - Escherichia coli (strain K12) - 12 TMS - Cell inner membrane / Multi-pass membrane protein
PMIDs: 1838574, 1787794, 9278503, 16738553, 12068807, 15919996
Pfam: PF05977

2.A.1.38.2  The putative siderophore exporter (DUF 894; Pfam 05977), VabS
Example: VabS of Listonella anguillarum (Q0E7C5) [Bacteria]
Substrates: siderophore
Protein: Q0E7C5 - Putative siderophore exporter - Listonella anguillarum serovar O2 - 12 TMS - Membrane / Multi-pass membrane protein
Pfam: PF05977

2.A.1.38.3  Enterobactin exporter, EntS (Crouch et al., 2008) (probably orthologous to 2.A.1.38.1).
Example: EntS of Salmonella typhimurium (Q8ZR35) [Bacteria]
Substrates: enterobactin
Protein: entS (Q8ZR35) - Enterobactin exporter EntS - Salmonella typhimurium (strain LT2 / SGSC1412 / ATCC 700720) - 12 TMS - Cell inner membrane / Multi-pass membrane protein
PMIDs: 11677609
Pfam: PF05977

2.A.1.38.4  Uncharacterized MFS protein of 429 aas and 12 TMSs.
Example: UP of Lactobacillus rhamnosus
Protein: C7T7Y0 - Transporter protein - Lactobacillus rhamnosus (strain ATCC 53103 / GG) - 12 TMS

2.A.1.38.5  
Protein: AWW22922.1

Subfamily 2.A.1.39: The Vibrioferrin (Siderophore) Exporter (PrsC) Family

2.A.1.39.1  The vibrioferrin (siderophore) exporter, PrsC (Tanabe et al., 2003; Tanabe et al., 2006)
Example: PrsC of Vibrio parahaemolyticus (BAC16546) [Bacteria]
Protein: Q8GRA7 - PvsC - Vibrio parahaemolyticus - 12 TMS - Cytoplasm
PMIDs: 14617658
Pfam: PF07690

2.A.1.39.2  MFS permease of 398 aas and 12 TMSs.
Example: MFS permease of Xanthomonas campestris
Protein: Q3BQC3 - Putative major facilitator superfamily protein - Xanthomonas campestris pv. vesicatoria (strain 85-10) - 12 TMS

2.A.1.39.3  Putative efflux pump of 383 aas and 12 TMSs.
Example: Efflux pump of Kitasatospora setae (Streptomyces setae)
Protein: E4N7C0 - Putative efflux protein - Kitasatospora setae (strain ATCC 33774 / DSM 43861 / JCM 3304 / KCC A-0304 / NBRC 14216 / KM-6054) - 12 TMS

Subfamily 2.A.1.40: The Major Facilitator Superfamily Domain-containing Protein (MFS-DP) Family

2.A.1.40.1  Major facilitator superfamily domain-containing protein 5, MfsD5 or SLC61A1) of 481 aas and 13 TMSs in a 7 + 6 TMS arrangement.
Example: MfsD5 of Danio rerio [Animals]
Protein: slc61a1 (Q6DG19) - Solute carrier family 61 member 1 - Danio rerio (Zebrafish) (Brachydanio rerio) - 13 TMS - Membrane / Multi-pass membrane protein
Pfam: PF05631

2.A.1.40.2  Major facilitator superfamily domain-containing protein 5, MFSD5 or SLC61A1, of 450 aas and 13 TMSs in a 5 + 2 + 6 TMS arrangement. It mediates high-affinity (550 nM Km) intracellular uptake of the rare oligo-element molybdenum. It is probably a molybdate (the oxianion molybdate)/anion uptake porter (Tejada-Jiménez et al. 2011). In mammals, it is expressed in the brain and may play a role in energy homeostasis (Perland et al. 2016).
Example: Molybdate uptake porter of Homo sapiens [Animals]
Substrates: molybdate
Protein: SLC61A1 (Q6N075) - Solute carrier family 61 member 1 - Homo sapiens (Human) - 13 TMS - Cell membrane / Multi-pass membrane protein

2.A.1.40.3  Major facilitator superfamily domain-containing protein 5
Example: mfsd5 of Xenopus tropicalis [Animals]
Protein: slc61a1 (Q28E13) - Solute carrier family 61 member 1 - Xenopus tropicalis (Western clawed frog) (Silurana tropicalis) - 11 TMS - Membrane / Multi-pass membrane protein
Pfam: PF05631

Subfamily 2.A.1.41: The Putative Bacteriochlorophyll Delivery (BCD) Family

2.A.1.41.1  Putative pigment transporter (Young and Beatty, 1998)
Example: LhaA of Rhodobacter capsulatus [Photosynthetic bacteria]
Substrates: biological pigment
Protein: P26176 - Uncharacterized protein in puhA-bchM intergenic region - Rhodobacter capsulatus (Rhodopseudomonas capsulata) - 12 TMS - Cell membrane / Multi-pass membrane protein
PMIDs: 6744416
Pfam: PF03209

2.A.1.41.2  Putative pigment transporter (Young and Beatty, 1998)
Example: PucC of Rhodobacter capsulatus [Photosynthetic bacteria]
Substrates: biological pigment
Protein: pucC (P23462) - Protein PucC - Rhodobacter capsulatus (Rhodopseudomonas capsulata) - 12 TMS - Cell membrane / Multi-pass membrane protein
PMIDs: 2549005, 1717257, 8759841
Pfam: PF03209

2.A.1.41.3  Putative bacteriochlorophyll synthase
Example: Bch2 of Rhodobacter capsulatus [Photosynthetic bacteria]
Substrates: bacteriochlorophyll
Protein: RCAP_rcc00672 (P26171) - Bacteriochlorophyll synthase 44.5 kDa chain - Rhodobacter capsulatus (strain ATCC BAA-309 / NBRC 16581 / SB1003) - 12 TMS - Membrane / Multi-pass membrane protein
Pfam: PF03209

Subfamily 2.A.1.42: The Lysophospholipid Transporter (LplT) Family

2.A.1.42.1  The lysophospholipid (LPL) transporter, LplT (Harvat et al., 2005). Substrates include lyso-PE, lyso-cardiolipin, diacylcardiolipin, fully-deacylated cardiolipin and lyso-phosphatidylglycerol, but not lysophosphatidylcholine, lysophosphatidic acid or phosphatidic acid (Lin et al. 2016). Reacylation by acyltransferase/acyl-acyl carrier protein synthetase then occurs on the inner leaflet of the membrane.Thus, a fatty acid chain is not required for LplT transport. A "sideways sliding" mechanism was proposed to explain how a conserved membrane-embedded α-helical interface excludes diacylphospholipids from the LplT binding site to facilitate efficient flipping of lysophospho-lipids across the cell membrane (Lin et al. 2016). Thus, a fatty acid chain is not required for LplT transport. Fruther, LplT cannot transport lysophosphatidic acid, and its substrate binding was not inhibited by either orthophosphate or glycerol 3-phosphate, indicating that either a glycerol or ethanolamine headgroup is the chemical determinant for substrate recognition. Diacyl forms of PE, phosphatidylglycerol, or the tetra-acylated form of cardiolipin could not serve as competitive inhibitors .A "sideways sliding" mechanism was proposed to explain how a conserved membrane-embedded α-helical interface can exclude diacylphospholipids from the LplT binding site. A dual substrate-accessing mechanism, in which LplT recruits LPLs to its substrate-binding site via two routes, either from its extracellular entry site, or through a membrane-embedded groove between transmembrane helices, and it then moves them towards the inner membrane leaflet (Lin et al. 2018).
Example: LplT of E. coli (NP_417312) [Bacteria]
Substrates: 1-O-acylglycerophosphoethanolamine, 2-monolysocardiolipin
Protein: lplT (P39196) - Lysophospholipid transporter LplT - Escherichia coli (strain K12) - 12 TMS - Cell inner membrane / Multi-pass membrane protein
PMIDs: 9278503, 16738553, 8300626, 15661733, 15919996
Pfam: PF07690

2.A.1.42.2  The lysophospholipid transporter-2-acyl glycerophosphoethanolamine acyl transferase/acyl ACP synthetase (LplT-Pls-ACS) fusion protein (Harvat et al., 2005).
Example: The fused LplT-PlsC-ACS of Bradyrhizobium japonicum (BAC47589) [Bacteria]
Substrates: monoacylglycerol phosphate
Protein: Q89SS6 - FAP/ACS Fusion - Bradyrhizobium japonicum - 14 TMS - Cell inner membrane / Multi-pass membrane protein
PMIDs: 12597275
Pfam: PF01553, PF00501, PF07690

Subfamily 2.A.1.43: The Putative Magnetosome Permease (PMP) Family

2.A.1.43.1  The putative magnetosomal permease, MamH (Schubbe et al., 2003)
Example: MamH of Magnetospirillum gryphiswaldense (Q6NE63) [Bacteria]
Protein: mamH (Q6NE63) - Magnetosome protein MamH - Magnetospirillum gryphiswaldense (strain DSM 6361 / JCM 21280 / NBRC 15271 / MSR-1) - 12 TMS - Cell membrane / Multi-pass membrane protein
Pfam: PF07690

2.A.1.43.2  The magnetosome permease fused to a C-terminal YedZ-like domain, MamZ (von Rozycki et al., 2004). This protein has 649 aas and 18 TMSs with a C-terminal YedZ domain and is therefore in the YedZ superfamily as well as the MFS. The two MFS proteins in the magnetosome membrane, MamZ and MamH (44% identical to MamZ), appear to overlap in function as deletion of their two genes have additive effects (Raschdorf et al. 2013). Magnetosome biogenesis has been reviewed ().
Example: PMP of Magnetospirillum magneticum (Q2W8K5) [Bacteria]
Substrates: iron(2+)
Protein: mamZ (Q2W8K5) - Magnetosome protein MamZ - Paramagnetospirillum magneticum (strain ATCC 700264 / AMB-1) (Magnetospirillum magneticum) - 18 TMS - Cell inner membrane / Multi-pass membrane protein
PMIDs: 16303747
Pfam: PF01794, PF07690

Subfamily 2.A.1.44: The L-Amino Acid Transporter-3 (LAT3) Family

2.A.1.44.1  The L-amino acid transporter-3, LAT3 (transports neutral amino acids such as L-leucine, L-isoleucine, L-valine, and L-phenylalanine by a Na+-independent, electroneutral, facilitated diffusion process; it also transports amino acid alcohols and thyroid hormones such as 3,3'-T2) (Prostate cancer up-regulated gene product) (Krause and Hinz 2019).
Example: SLC43A1 of Homo sapiens [Animals]
Substrates: L-isoleucine, L-valine, L-leucine, L-phenylalanine
Protein: SLC43A1 (O75387) - Large neutral amino acids transporter small subunit 3 - Homo sapiens (Human) - 12 TMS - Membrane / Multi-pass membrane protein
OMIM: 603733
PMIDs: 9722952, 12930836, 15489334, 9255310, 11956097
Pfam: PF07690

2.A.1.44.2  L-amino acid transporter-4 (LAT4) has the same specificity and is 57% identity to LAT3. Na+, Cl- and pH independent; not trans-stimulated; it has been reported to have two kinetic components, a low affinity component sensitive to NEM, and a high affinity component insensitive to NEM. It is found in the basolateral membrane of epithelial cells in the distal tubule and collecting duct of the kidney and the crypt cells in the intestine (Bodoy et al., 2005). It can transport throid hormones such as 3,3'-T2 (Krause and Hinz 2019).
Example: SLC43A2 of Homo sapiens [Animals]
Substrates: L-isoleucine, L-valine, L-leucine, L-phenylalanine
Protein: SLC43A2 (Q8N370) - Large neutral amino acids transporter small subunit 4 - Homo sapiens (Human) - 12 TMS - Membrane / Multi-pass membrane protein
OMIM: 610791
PMIDs: 15659399, 15498874, 15489334, 14702039, 18669648
Pfam: PF07690

2.A.1.44.3  solute carrier family 43, member 3, SLC43A3, of 491 aas and 12 TMSs. It is a key facilitator of tumour cell proliferation and migration (Wu et al. 2024).
Example: SLC43A3 of Homo sapiens [Animals]
Protein: SLC43A3 (Q8NBI5) - Equilibrative nucleobase transporter 1 - Homo sapiens (Human) - 12 TMS - Membrane / Multi-pass membrane protein
PMIDs: 16303743, 17974005, 15489334, 18669648
Pfam: PF07690

2.A.1.44.4  Similar to MFS transporter Fmp4; of 614 aas and 12 TMSs in a 6 + 6 TMS arrangement where the two 6 TMS units are separated by a large hydrophilic domain.
Example: MFS porter of Leptosphaeria maculans
Protein: XP_003843094.1 - similar to MFS transporter Fmp42 - Leptosphaeria maculans JN3 - 12 TMS

Subfamily 2.A.1.45: The 2,4-diacetylphloroglucinol (PHL) Exporter (PHL-E) Family

2.A.1.45.1  The 2,4-diacetylphloroglucinol resistance/general stress porter, PhlE (Abbas et al., 2004)
Example: PhlE of Pseudomonas fluorescens (CAD65845) [Bacteria]
Protein: Q845L9 - PhlE - Pseudomonas fluorescens - 12 TMS - Membrane / Multi-pass membrane protein
PMIDs: 15256586
Pfam: PF07690

2.A.1.45.2  Probable metabolite transporter of 440 aas and 12 TMSs.
Example: Porter of Pseudomonas syringae
Protein: F3GYI5 - Major facilitator transporter - Pseudomonas syringae Cit 7 - 11 TMS

2.A.1.45.3  Putative aromatic acid uptake porter of 450 aas and 12 TMSs.
Example: Porter of Erwinia billingiae
Protein: D8MNG9 - Permease of the major facilitator superfamily - Erwinia billingiae (strain Eb661) - 11 TMS

Subfamily 2.A.1.46: The Uncharacterized Major Facilitator-5 (UMF5) Family

2.A.1.46.1  Probable MDR efflux transporter of 396 aas and 12 TMSs. The closest homolologues are MDR pumps in subfamilies 2.A.1.2 and 2.A.1.3.
Example: Probable MDR transporter of Bordetella pertussis (Q7W0Q7) [Bacteria]
Protein: CXD86_RS00175 (Q7W0Q7) - Probable transporter - Bordetella pertussis - 12 TMS - Cell inner membrane / Multi-pass membrane protein
PMIDs: 12910271
Pfam: PF07690

2.A.1.46.2  Putative MDR efflux transporter of 390 aas and 12 TMSs. The closest homolologues are MDR pumps in subfamilies 2.A.1.2 and 2.A.1.3.
Example: Putative transporter of Tropheryma whipplei (Q83N16) [Bacteria]
Protein: Q83N16 - Putative transporter - Tropheryma whipplei - 12 TMS - Cell inner membrane / Multi-pass membrane protein
PMIDs: 12902375
Pfam: PF07690

2.A.1.46.3  Putative drug resistance UMF5 family member
Example: Putative MDR pump of Leishmania infantum [Eukaryotes]
Protein: A4HTX4 - Putative integral membrane transport protein (Putative drug resistence protein) - Leishmania infantum - 12 TMS

2.A.1.46.4  UMF15 family member
Example: UMF5 homologue of Methanosphaerula palustris (B8GFY3) [Archaea]
Protein: MPAL_RS13770 (B8GFY3) - Major facilitator superfamily MFS_1 - Methanosphaerula palustris (strain ATCC BAA-1556 / DSM 19958 / E1-9c) - 12 TMS
Pfam: PF05977, PF07690

2.A.1.46.5  Putative quinolone resistance protein
Example: MFS porter of Bacillus cereus (C2UR80) [Bacteria]
Substrates: quinolone
Protein: C2UR80 - Quinolone resistence protein, major facilitator family transporter - Bacillus cereus Rock3-28 - 12 TMS
Pfam: PF07690, PF03209

2.A.1.46.6  UPF0226 protein YfcJ. Catalyzes export of arabinose but not xylose (Koita and Rao 2012).
Example: YfcJ of E. coli [Bacteria]
Substrates: arabinose
Protein: yfcJ (P77549) - Uncharacterized MFS-type transporter YfcJ - Escherichia coli (strain K12) - 12 TMS - Cell inner membrane / Multi-pass membrane protein
PMIDs: 9205837, 9278503, 16738553, 15919996
Pfam: PF07690

2.A.1.46.7  UPF0226 protein, YhhS. Exports arabinose but not xylose (Koita and Rao 2012). Also may export the herbicide, glyphosate (Staub et al. 2012).
Example: YhhS of E. coli [Bacteria]
Substrates: glyphosate, arabinose
Protein: yhhS (P37621) - Uncharacterized MFS-type transporter YhhS - Escherichia coli (strain K12) - 12 TMS - Cell inner membrane / Multi-pass membrane protein
PMIDs: 8041620, 9278503, 16738553, 15919996
Pfam: PF07690

2.A.1.46.8  MFS carrier of 366 aa
Example: MFS carrier of Sulfolobus solfataricus [Archaea]
Protein: P95852 - Orf c06004 protein - Sulfolobus solfataricus - 12 TMS

2.A.1.46.9  Uncharacterized MFS porter of 430 aas
Example: MFS porter of Halosimplex carlsbadense [Euryarchaea]
Protein: M0CPN6 - Arabinose efflux permease - Halosimplex carlsbadense 2-9-1 - 12 TMS

2.A.1.46.10  Probable staphylopine exporter, CntE. Staphylopine is a broad spectrum metalophore similar to plant nicotianamine that binds several divalent ions (nickel, cobalt, zinc, copper and iron) (Ghssein et al. 2016). The uptake system for metal bound staphylpine is TC# 3.A.1.5.43). CntE is downstream of the genes coding for the uptake system, CntABCDF (Ghssein et al. 2016).
Example: CntE of Staphylococcus aureus
Protein: SAOUHSC_02762 (Q2FVF2) - Uncharacterized protein - Staphylococcus aureus (strain NCTC 8325) - 12 TMS

2.A.1.46.11  Uncharacterized MFS porter of 403 aas and 12 TMSs.
Example: UP of Candidatus Wolfebacteria bacterium
Protein: AKM78418.1 - hypothetical protein UX70_C0001G0707 - Candidatus Wolfebacteria bacterium GW2011_GWB1_47_1 - 12 TMS

2.A.1.46.12  Uncharacterized MFS permease of 406 aas and 12 TMSs.
Example: UP of Candidatus Saccharibacteria bacterium
Protein: AKM80458 - AKM80458.1 membrane protein of unknown function - Candidatus Saccharibacteria bacterium GW2011_GWC2_44_17 - 12 TMS

2.A.1.46.13  Membrane protein of unknown function of 406 aas and 12 TMSs
Example: Membrane protein of unknown function of Canditatus Saccharibacteria bacterium
Protein: AKM80458 - AKM80458.1 membrane protein of unknown function - Candidatus Saccharibacteria bacterium GW2011_GWC2_44_17 - 12 TMS

2.A.1.46.14  
Protein: WP_434731592.1

Subfamily 2.A.1.47: The Uncharacterized Major Facilitator-6 (UMF6) Family

2.A.1.47.1  Putative transporter
Example: Putative transporter of Lactobacillus plantarum (NP_784357) [Bacteria]
Protein: Q88YZ7 - Putative transporter - Lactobacillus plantarum - 12 TMS - Cell inner membrane / Multi-pass membrane protein
PMIDs: 12566566
Pfam: PF07690

2.A.1.47.2  UMF6 family member
Example: MFS carrier of Streptococcus suis (A4VY05) [Fermicutes]
Protein: A4VY05 - Lantibiotic efflux protein - Streptococcus suis (strain 05ZYH33) - 12 TMS
PMIDs: 17375201
Pfam: PF07690

2.A.1.47.3  Possible antibiotic peptide exporter (encoded in an operon together with lantibiotic biosynthesis enzymes)
Example: UMF6 family member of Streptococcus pneumoniae (B2IRN2) [Fermicutes]
Protein: B2IRN2 - Lantibiotic efflux protein - Streptococcus pneumoniae (strain CGSP14) - 8 TMS
PMIDs: 19361343
Pfam: PF05977

2.A.1.47.4  MFS permease of 408 aas
Example: MFS permease of Streptococcus pneumoniae [Firmicutes]
Protein: Q04MT1 - Transporter, major facilitator family protein - Streptococcus pneumoniae serotype 2 (strain D39 / NCTC 7466) - 12 TMS

Subfamily 2.A.1.48: The Vacuolar Basic Amino Acid Transporter (V-BAAT) Family

2.A.1.48.1  The vacuolar basic amino acid (histidine, lysine and arginine) transporter, Vba1 (catalyzes uptake into the vacuoles (equivalent to efflux from the cytoplasm)) (most similar to family 2.A.1.3; DHA2; 13-14 putative TMSs) (Shimazu et al., 2005)
Example: Vba1 of Saccharomyces cerevisiae (NP_013806) [Yeast]
Substrates: lysine, arginine, histidine
Protein: VBA1 (Q04301) - Vacuolar basic amino acid transporter 1 - Saccharomyces cerevisiae (strain ATCC 204508 / S288c) (Baker's yeast) - 14 TMS - Vacuole membrane / Multi-pass membrane protein
PMIDs: 9169872, 15572352, 16847258
Pfam: PF07690

2.A.1.48.2  The vacuolar basic amino acid (Arg, Lys, His) transporter, Vba2 (Shimazu et al., 2005)
Example: Vba2 of Saccharomyces cerevisiae (P38358) [Yeast]
Substrates: lysine, arginine, histidine
Protein: VBA2 (P38358) - Vacuolar basic amino acid transporter 2 - Saccharomyces cerevisiae (strain ATCC 204508 / S288c) (Baker's yeast) - 15 TMS - Vacuole membrane / Multi-pass membrane protein
PMIDs: 7813418, 17322287, 15572352, 16847258
Pfam: PF07690

2.A.1.48.3  Vacuolar G0 arrest protein, Fnx1; involved in amino acid (e.g., his, lys, ile, asn, etc) uptake into the vacuole (Chardwiriyapreecha et al., 2008).
Example: Fnx1 of Schizosaccharomyces pombe (Q09752) [Yeast]
Substrates: alpha-amino acid
Protein: fnx1 (Q09752) - Vacuolar amino acid uptake transporter fnx1 - Schizosaccharomyces pombe (strain 972 / ATCC 24843) (Fission yeast) - 13 TMS - Membrane / Multi-pass membrane protein
PMIDs: 9710608, 11859360
Pfam: PF07690

2.A.1.48.4  Vacuolar amino acid uptake system, Fnx2 (Chardiwiriyapreecha et al., 2008)
Example: Fnx2 of Schizosaccharomyces pombe (O59726) [Yeast]
Substrates: alpha-amino acid
Protein: fnx2 (O59726) - Vacuolar membrane amino acid uptake transporter fnx2 - Schizosaccharomyces pombe (strain 972 / ATCC 24843) (Fission yeast) - 14 TMS - Vacuole / Multi-pass membrane protein
PMIDs: 11859360, 10759889, 16823372
Pfam: PF07690

2.A.1.48.5  Originally considered to be vacuolar basic amino acid transporter 4, but it my not act on amino acids, but exports drugs such as azoles. May also play a role in vacuolar morphology (Kawano-Kawada et al. 2015).
Example: VBA4 of Saccharomyces cerevisiae S288c [Fungi]
Protein: VBA4 (Q04602) - Vacuolar basic amino acid transporter 4 - Saccharomyces cerevisiae (strain ATCC 204508 / S288c) (Baker's yeast) - 14 TMS - Vacuole membrane / Multi-pass membrane protein
PMIDs: 9169867, 14562095, 12872131, 15572352, 16847258, 17330950, 17563356, 18407956, 19001347
Pfam: PF07690

Subfamily 2.A.1.49: The Endosomal Spinster (Spinster) Family

2.A.1.49.1  The spinster protein, spin1 or spns1 gene product (involved in synaptic growth regulation; interacts with Bcl-2/Bcl-xL, affecting programmed cell death) (Nakano et al., 2001; Sanyal and Ramaswami, 2002; Yanagisawa et al., 2003). Probably transports sphingosine-1-phosphate (Fukuhara et al. 2012), but polymorphisms in spns1 are associated with alterred triglyceride levels (Västermark et al. 2012).
Example: Spinster of Drosophila melanogaster (AAG43825) [Animals]
Substrates: sphingosine 1-phosphate
Protein: spin (Q9GQQ0) - Protein spinster - Drosophila melanogaster (Fruit fly) - 12 TMS - Late endosome membrane / Multi-pass membrane protein
PMIDs: 11340170, 10731132, 12537572, 12537569, 12408844, 15998804
Pfam: PF07690